# Cyp21a1, cytochrome P450, family 21, subfamily a, polypeptide 1 (Mus musculus)

Lipid-related gene in the LIPID MAPS Proteome Database (LMP002055). Gene ID 13079. UniProt P03940.

Synonyms: 21-OH; 21OH; 21OHA; 21OHB; CYP21OH-A; Cyp21; Cyp21-ps1; Cyp21B; Cyp21a2-ps; Cyp21a2ps; Oh21-1; Oh21-2
Alternate names: steroid 21-hydroxylase; 21-OHase; 21-hydroxylase; cytochrome P-450; cytochrome P450 21; cytochrome P-450c21; cytochrome P450 XXI; cytochrome P450-C21; steroid 21 hydroxylase; cytochrome P450 hydroxylase A; cytochrome P450, 21, pseudogene; cytochrome P450, 21, steroid 21 hydroxylase; cytochrome P450, family 21, subfamily a, polypeptide 2, pseudogene
Map Location: 17 B1 17 18.36 cM
EC Number: 1.14.99.10
Catalytic Activity: A C(21) steroid + (reduced NADPH--hemoprotein reductase) + O(2) = a 21-hydroxy-C(21)-steroid + (oxidized NADPH-- hemoprotein reductase) + H(2)O.
Cofactor: Name=heme; Xref=ChEBI:CHEBI:30413; Evidence={ECO:0000250};
Function: Specifically catalyzes the 21-hydroxylation of steroids. Required for the adrenal synthesis of mineralocorticoids and glucocorticoids.
Similarity: Belongs to the cytochrome P450 family. {ECO:0000305}.
Subcellular Location: Endoplasmic reticulum membrane; Peripheral membrane protein. Microsome membrane; Peripheral membrane protein.
KEGG pathways: Steroid hormone biosynthesis
GO function: heme binding (IEA); iron ion binding (IEA); steroid 21-monooxygenase activity (IEA); steroid binding (IEA)
GO process: steroid biosynthetic process (IEA)
GO component: endoplasmic reticulum (IEA); membrane (IEA)
Domains: Cytochrome P450; Cytochrome P450, E-class, group I; Cytochrome P450, conserved site